Glutamate decarboxylase (GAD1, YMR250W, UniProt Q04792); also called GAD

Organism: Saccharomyces cerevisiae S288C
EC: 4.1.1.15
General function: Involved in glutamate decarboxylase activity
Specific function: L-glutamate = 4-aminobutanoate + CO(2)

Reactions:
L-Glutamic acid + hydron => Carbon dioxide + 4-(Glutamylamino) butanoate
3-Sulfinoalanine => Hypotaurine + Carbon dioxide
Cysteic acid => Taurine + Carbon dioxide
L-Glutamic acid + hydron => Carbon dioxide + gamma-Aminobutyric acid

Pathways:
Glutamate Metabolism (PW002376); Taurine and hypotaurine biosynthesis (PW002480); beta-Alanine metabolism (PW002381); Alanine, aspartate and glutamate metabolism (ec00250); Butanoate metabolism (ec00650); Taurine and hypotaurine metabolism (ec00430); beta-Alanine metabolism (ec00410)

Metabolites:
Beta-Alanine; L-Glutamic acid; gamma-Aminobutyric acid; Taurine; hydron; L-Aspartic acid; Carbon dioxide; Hypotaurine; 3-Sulfinoalanine; Cysteic acid; 4-(Glutamylamino) butanoate

Gene Ontology:
Function: lyase activity; carbon-carbon lyase activity; carboxy-lyase activity; binding; cofactor binding; pyridoxal phosphate binding; catalytic activity; glutamate decarboxylase activity
Process: cellular metabolic process; cellular amino acid and derivative metabolic process; cellular amino acid metabolic process; glutamine family amino acid metabolic process; glutamate metabolic process; organic acid metabolic process; oxoacid metabolic process; carboxylic acid metabolic process; metabolic process

References:
PMID 9169872, PMID 14562106, PMID 18407956